Complex: ACK1-GBR2-AXL complex
Species: Homo sapiens
Database: CORUM
Functions: regulation of protein kinase activity
Purification: pull down
Reference: PMID 19815557

Subunits (3):
- AXL (AXL receptor tyrosine kinase): Tyrosine-protein kinase receptor UFO
- GRB2 (growth factor receptor bound protein 2): Growth factor receptor-bound protein 2
- TNK2 (tyrosine kinase non receptor 2): Activated CDC42 kinase 1
